Kinetic measurements of one enzymatic reaction
Rattus norvegicus: (S)-2-hydroxy-acid oxidase (EC 1.1.3.15), Hao2 (Q07523). Source: Rat kidney L-alpha-hydroxy acid oxidase: isolation of enzyme with one flavine coenzyme per two subunits (PMID 1148170).
  forward direction; tissue kidney; rate law Michaelis-Menten; pH 8.4, 25 °C; Km(3-Chlorolactate) 0.028 M, Vmax 1.917e-05 mol s^-1 g^-1

Reaction: O2 + 3-Chlorolactate <-> H2O2 + 3-Chloropyruvate (SABIO-RK)